UMP biosynthesis via salvage pathway in Anoxybacillus flavithermus (strain DSM 21510 / WK1)

Class: Pyrimidine metabolism

Sub-pathway: UMP from uracil
Step 1 of 1: Uracil phosphoribosyltransferase, gene upp (Aflv_2712), UniProt B7GMG3, EC 2.4.2.9
  UMP + diphosphate = 5-phospho-alpha-D-ribose 1-diphosphate + uracil [RHEA:13017]
  Cofactors: Mg(2+)
  Regulation: Allosterically activated by GTP.
  Evidence for the pathway: by sequence model

Sub-pathway: UMP from uridine
Step 1 of 1: Uridine kinase, gene udk (Aflv_0752), UniProt B7GIU0, EC 2.7.1.48
  uridine + ATP = UMP + ADP + H(+) [RHEA:16825]
  cytidine + ATP = CMP + ADP + H(+) [RHEA:24674]
  Location: Cytoplasm
  Evidence for the pathway: by sequence model
